L-rhamnose degradation in Salmonella typhi

Class: Carbohydrate degradation

Sub-pathway: glycerone phosphate from L-rhamnose
Step 1 of 3: L-rhamnose isomerase, gene rhaA (STY3827), UniProt Q8Z2V3, EC 5.3.1.14
  L-rhamnopyranose = L-rhamnulose [RHEA:23160]
  Cofactors: Mn(2+)
  Location: Cytoplasm
  Function: Catalyzes the interconversion of L-rhamnose and L-rhamnulose.
  Evidence for the pathway: by sequence model
Step 2 of 3: Rhamnulokinase, gene rhaB (STY3826), UniProt Q8Z2V4, EC 2.7.1.5
  L-rhamnulose + ATP = L-rhamnulose 1-phosphate + ADP + H(+) [RHEA:20117]
  Cofactors: Mg(2+)
  Function: Involved in the catabolism of L-rhamnose (6-deoxy-L-mannose). Catalyzes the transfer of the gamma-phosphate group from ATP to the 1-hydroxyl group of L-rhamnulose to yield L-rhamnulose 1-phosphate.
  Evidence for the pathway: by sequence model
Step 3 of 3: Putative rhamnulose-1-phosphate aldolase, gene rhaD (STY3828), UniProt P69737, EC 4.1.2.19
  L-rhamnulose 1-phosphate = (S)-lactaldehyde + dihydroxyacetone phosphate [RHEA:19689]
  Cofactors: Zn(2+)
  Location: Cytoplasm
  Function: Catalyzes the reversible cleavage of L-rhamnulose-1-phosphate to dihydroxyacetone phosphate (DHAP) and L-lactaldehyde.
  Evidence for the pathway: by sequence model
